ZNF200: innate immunity interactions
Curated in InnateDB. Organism: Homo sapiens.

- ZNF200 interacts with ELAVL1 (physical association; ZNF200 rna). anti bait coimmunoprecipitation, epithelial cell, cervical cell line, PMID 19322201